Fut2b (MGI:MGI:1928893)
Organism: Mus musculus
Type: Gene Ontology causal activity model

Annotated activities:
- Fut2b has fucosyltransferase activity [direct assay: PMID 11323419]
- Fut2b acts causally upstream of or within glycoprotein biosynthetic process [direct assay: PMID 11323419]